Cadmium Chloride
Channa punctata, Comparative Toxicogenomics Database, MeSH D019256

Interactions in context:
- [Cadmium Chloride co-treated with cupric chloride co-treated with ferrous chloride co-treated with nickel chloride] results in decreased activity of CAT protein (PMID 18586230)
